Gsx2 (GS homeobox 2)
Mus musculus, TRRUST v2

Content: regulatory links found by sentence-based text mining and checked by hand

Activated targets (1):
- Ppp1r1b (protein phosphatase 1, regulatory inhibitor subunit 1B): PMID 15269172
